Pathway: 7,8-dihydroneopterin triphosphate biosynthesis
Organism: Klebsiella pneumoniae

Class: Cofactor biosynthesis

Sub-pathway: 7,8-dihydroneopterin triphosphate from GTP
Step 1 of 1: GTP cyclohydrolase FolE2, gene folE2, UniProt Q6U5S4, EC 3.5.4.16
  GTP + H2O = 7,8-dihydroneopterin 3'-triphosphate + formate + H(+) [RHEA:17473]
  Function: Converts GTP to 7,8-dihydroneopterin triphosphate.
  Evidence for the pathway: by sequence model
